Kinetic measurements of one enzymatic reaction
Homo sapiens: protein-tyrosine-phosphatase (EC 3.1.3.48), PTPN1 (P18031). Source: Abietane-Type Diterpenoids Inhibit Protein Tyrosine Phosphatases by Stabilizing an Inactive Enzyme Conformation (PMID 30169954).
  - forward direction

Reaction: Abietate + PTP1B <-> Enzyme-inhibitor complex (SABIO-RK)